dTDP-3-oxo-4,6-dideoxy-alpha-D-glucose (cpd04022) in ModelSEED biochemistry

formula C16H22N2O14P2, charge -2, mass 528.0; SMILES Cc1cn([C@H]2C[C@H](O)[C@@H](COP(=O)([O-])OP(=O)([O-])O[C@H]3O[C@H](C)CC(=O)[C@H]3O)O2)c(=O)[nH]c1=O; InChIKey RZMOCWAVIGQAOB-DIRLFQLBSA-L

Synonyms: dTDP-3-dehydro-4,6-dideoxy-alpha-D-glucose; dTDP-3-oxo-4,6-dideoxy-D-glucose

KEGG C11909; ChEBI 76280

Formed in:
- dTDP-3-amino-3,4,6-trideoxy-alpha-D-glucose => dTDP-3-oxo-4,6-dideoxy-alpha-D-glucose (rxn03813)
- dTDP-4-amino-4,6-dideoxy-D-glucose => NH3 + dTDP-3-oxo-4,6-dideoxy-alpha-D-glucose (rxn39911)
- S-Adenosyl-L-methionine + H+ + dTDP-4-amino-4,6-dideoxy-D-glucose + Donor-H2 <=> NH3 + L-Methionine + 5'-Deoxyadenosine + dTDP-3-oxo-4,6-dideoxy-alpha-D-glucose + Sulfur-Acceptors (rxn51032)
Consumed in:
- dTDP-3-oxo-4,6-dideoxy-alpha-D-glucose => dTDP-3-oxo-6-deoxy-alpha-D-glucose (rxn03812)
- L-Glutamate + dTDP-3-oxo-4,6-dideoxy-alpha-D-glucose <=> 2-Oxoglutarate + dTDP-3-amino-3,4,6-trideoxy-alpha-D-glucose (rxn39718)